pentabromodiphenyl ether
Danio rerio, Comparative Toxicogenomics Database, MeSH C086401

Pentabromodiphenyl ether results in decreased expression of mRNA:
- fgf8a, htr1aa, htr1ab, shha, slc6a4a, slc6a4b, tph1a, tph2, wnt1 (PMID 27001416)
- crabp1a, crabp2a, raraa, rbp5, rdh1 (PMID 23228703)
- CRH, dio1, dio2, tshba (PMID 22039834)
- mbpa, syn2a, tuba1b (PMID 22866812)
- ttr (PMID 19945756)

Pentabromodiphenyl ether results in increased expression of mRNA:
- CRH, dio1, dio2, nkx2.4b, pax8, slc5a5, tg, tshba, ugt1ab (PMID 19945756)
- aldh1a2, opn1lw1, opn1mw1, opn1sw1, opn1sw2, rho (PMID 23228703)
- cyp19a1b (PMID 21722086)
- gap43 (PMID 22866812)

Pentabromodiphenyl ether affects the expression of mRNA:
- hhex, nkx2.4b, ugt1ab (PMID 22039834)

Pentabromodiphenyl ether results in decreased expression of protein:
- syn2a, tuba1b (PMID 22866812)
- mbpa (PMID 27001416)

Pentabromodiphenyl ether results in decreased activity of protein:
- ache (PMID 22866812)

Pentabromodiphenyl ether results in increased expression of protein:
- rho (PMID 23228703)

Interactions in context:
- [pentabromodiphenyl ether co-treated with 2,2',4,4'-tetrabromodiphenyl ether co-treated with decabromobiphenyl ether co-treated with octabromodiphenyl ether DE-79] results in increased cleavage of CASP3 protein (PMID 39490620)
- [pentabromodiphenyl ether co-treated with 2,2',4,4'-tetrabromodiphenyl ether co-treated with decabromobiphenyl ether co-treated with octabromodiphenyl ether DE-79] results in decreased expression of SV2A protein (PMID 39490620)

Effects on cell and tissue processes:
- [pentabromodiphenyl ether co-treated with 2,2',4,4'-tetrabromodiphenyl ether co-treated with decabromobiphenyl ether co-treated with octabromodiphenyl ether DE-79] results in increased apoptotic process (PMID 39490620)
- [[pentabromodiphenyl ether co-treated with 2,2',4,4'-tetrabromodiphenyl ether co-treated with decabromobiphenyl ether co-treated with octabromodiphenyl ether DE-79] affects larval development] which affects eye development, in Embryo, Nonmammalian, Eye (PMID 39490620)
- [pentabromodiphenyl ether co-treated with 2,2',4,4'-tetrabromodiphenyl ether co-treated with decabromobiphenyl ether co-treated with octabromodiphenyl ether DE-79] affects hatching, in Embryo, Nonmammalian (PMID 39490620)
- [[pentabromodiphenyl ether co-treated with 2,2',4,4'-tetrabromodiphenyl ether co-treated with decabromobiphenyl ether co-treated with octabromodiphenyl ether DE-79] affects larval development] which affects head development, in Embryo, Nonmammalian, Head (PMID 39490620)
- [pentabromodiphenyl ether co-treated with 2,2',4,4'-tetrabromodiphenyl ether co-treated with decabromobiphenyl ether co-treated with octabromodiphenyl ether DE-79] affects larval development, in Embryo, Nonmammalian, Head (PMID 39490620)
- [pentabromodiphenyl ether co-treated with 2,2',4,4'-tetrabromodiphenyl ether co-treated with decabromobiphenyl ether co-treated with octabromodiphenyl ether DE-79] affects larval development, in Embryo, Nonmammalian, Eye (PMID 39490620)
- [pentabromodiphenyl ether co-treated with 2,2',4,4'-tetrabromodiphenyl ether co-treated with decabromobiphenyl ether co-treated with octabromodiphenyl ether DE-79] affects larval development, in Embryo, Nonmammalian, Spine (PMID 39490620)
- [[pentabromodiphenyl ether co-treated with 2,2',4,4'-tetrabromodiphenyl ether co-treated with decabromobiphenyl ether co-treated with octabromodiphenyl ether DE-79] affects larval development] which affects skeletal system development, in Embryo, Nonmammalian, Spine (PMID 39490620)
- [pentabromodiphenyl ether co-treated with 2,2',4,4'-tetrabromodiphenyl ether co-treated with decabromobiphenyl ether co-treated with octabromodiphenyl ether DE-79] results in decreased larval locomotory behavior, in Embryo, Nonmammalian (PMID 39490620)
- pentabromodiphenyl ether results in decreased locomotion involved in locomotory behavior, in Embryo, Nonmammalian (PMID 27001416)
- [pentabromodiphenyl ether co-treated with 2,2',4,4'-tetrabromodiphenyl ether co-treated with decabromobiphenyl ether co-treated with octabromodiphenyl ether DE-79] results in decreased neuromuscular junction, in Neuromuscular Junction (PMID 39490620)
- [pentabromodiphenyl ether co-treated with 2,2',4,4'-tetrabromodiphenyl ether co-treated with decabromobiphenyl ether co-treated with octabromodiphenyl ether DE-79] results in increased neuron death, in Somites, Neurons (PMID 39490620)
- [pentabromodiphenyl ether co-treated with 2,2',4,4'-tetrabromodiphenyl ether co-treated with decabromobiphenyl ether co-treated with octabromodiphenyl ether DE-79] results in decreased neuron projection development, in Tail, Neurons (PMID 39490620)
- pentabromodiphenyl ether affects retinoid metabolic process, in Embryo, Nonmammalian (PMID 23228703)
- pentabromodiphenyl ether results in decreased serotonin biosynthetic process, in Embryo, Nonmammalian, Rhombencephalon (PMID 27001416)
- pentabromodiphenyl ether results in decreased serotonin biosynthetic process, in Embryo, Nonmammalian, Superior Colliculi (PMID 27001416)
- pentabromodiphenyl ether results in decreased serotonin biosynthetic process, in Embryo, Nonmammalian (PMID 27001416)
- pentabromodiphenyl ether affects thyroid hormone generation, in Embryo, Nonmammalian (PMID 22039834)
